Ortholog: protein transport protein SEC61 subunit alpha
KEGG ortholog K10956
Symbol: SEC61A

Pathways
- Protein export (map03060)
- Protein processing in endoplasmic reticulum (map04141)
- Phagosome (map04145)
- Peroxisome - yeast (map04149)
- Vibrio cholerae infection (map05110)

Diseases
- Common variable immunodeficiency (H00088)
- Neutropenic disorders (H00100)
- Autosomal dominant tubulointerstitial kidney disease (H00541)
- Familial juvenile hyperuricemic nephropathy (H02011)

Functional classification
- KEGG Orthology (KO) > Brite Hierarchies > Protein families: genetic information processing > Membrane trafficking
- KEGG Orthology (KO) > Brite Hierarchies > Protein families: signaling and cellular processes > Secretion system
- Membrane trafficking > Endoplasmic reticulum (ER) - Golgi transport > Others > SEC61 complex
- Secretion system > Sec (secretion) system > Eukaryotic Sec-SRP protein

Genes in model organisms
- Homo sapiens (human): SEC61A1, SEC61A2
- Mus musculus (house mouse): Sec61a1, Sec61a2
- Drosophila melanogaster (fruit fly): Sec61alpha
- Caenorhabditis elegans (nematode): sec-61.A
- Saccharomyces cerevisiae (budding yeast): SSH1, SEC61
- Arabidopsis thaliana (thale cress): AT1G29310, AT1G78720, SCY1, AT2G34250
- Rattus norvegicus (rat): Sec61a2, Sec61a1
- Danio rerio (zebrafish): sec61a1a, sec61a1b
- Schizosaccharomyces pombe (fission yeast): sec6102, sec61
- Oryza sativa japonica (Japanese rice): 107276128, 112937349, 4332042, CpSecY, 4346809, 4346811, 4347548

Cross-references
- TC: 3.A.5.4 3.A.5.8 3.A.5.9

References
- Rapoport TA. Protein translocation across the eukaryotic endoplasmic reticulum and bacterial plasma membranes. Nature 450:663-9 (2007) doi:10.1038/nature06384
- Jiang Y et al. An interaction between the SRP receptor and the translocon is critical during cotranslational protein translocation. J Cell Biol 180:1149-61 (2008) doi:10.1083/jcb.200707196
- Lang S et al. Sec61 complexes form ubiquitous ER Ca2+ leak channels. Channels (Austin) 5:228-35 (2011) doi:10.4161/chan.5.3.15314
